Schematic diagram showing FH signaling pathway in breast cancer
Oncogenic role of fumarate hydratase in breast cancer: metabolic reprogramming and mechanistic insights. Shyng-Shiou F. Yuan, et al. Cancer Metab. 2025;13(NA). PMC12121060, F8

Schematic diagram showing FH signaling pathway in breast cancer. FH promotes breast cancer cell proliferation through upregulation of OCR, which results in upregulated ROS production. ROS further inhibits p21, which leads to upregulated MMP1 and p-ERK protein expression, resulting in upregulated cell proliferation and migration ability of breast cancer cells. Therefore, tumor growth and metastasis are enhanced

Text mining of the figure suggests these Homo sapiens genes: FH, CDKN1A, TCEAL1, NSG1, H3P16, MMP1, MAPK3, MAPK1
